CNS1 (SGD:S000000359)
Organism: Saccharomyces cerevisiae S288C
Type: Gene Ontology causal activity model

Annotated activities:
- CNS1 has Hsp70 protein binding [PMID 15044454]
- CNS1 has Hsp90 protein binding [PMID 12788914]
- CNS1 acts in protein refolding [PMID 9819421]
- CNS1 acts causally upstream of or within 'de novo' protein folding (primary input EFT2) [PMID 30876805]
- CNS1 acts in protein folding [PMID 15044454]
- CNS1 has ribosome binding [PMID 25380751]
Other statements:
- CNS1 (located in cytoplasm) [PMID 15044454]